One subsystem of iECNA114_1301, a genome-scale metabolic model of Escherichia coli NA114: 22 reactions and 23 genes.
The model file names no subsystems; reactions are grouped by the subsystem or pathway that their identifiers have in BiGG, VMH, KEGG or MetaCyc, so a group may be only a fragment of its pathway.

1. Alanyl-tRNA synthetase, EC 6.1.1.7
   L-Alanine + ATP + TRNA(Ala) => L-Alanyl-tRNA(Ala) + AMP + Diphosphate  (cytosol)
   Genes: alaS [ECNA114_2728]
   MetaNetX MNXR95701

2. Arginyl-tRNA synthetase, EC 6.1.1.19
   L-Arginine + ATP + TRNA(Arg) => AMP + L-Arginyl-tRNA(Arg) + Diphosphate  (cytosol)
   Genes: argS [ECNA114_1940]
   KEGG R03646; MetaNetX MNXR95950

3. Asparaginyl-tRNA synthetase, EC 6.1.1.22
   L-Asparagine + ATP + TRNA Asn => AMP + L-Asparaginyl-tRNA(Asn) + Diphosphate  (cytosol)
   Genes: asnS [ECNA114_1016]
   KEGG R03648; MetaNetX MNXR96064

4. Aspartyl-tRNA synthetase, EC 6.1.1.12, 6.1.1.23
   L-Aspartate + ATP + TRNA(Asp) => AMP + L-Aspartyl-tRNA(Asp) + Diphosphate  (cytosol)
   Genes: aspS [ECNA114_1930]
   KEGG R05577; MetaNetX MNXR96101

5. Cysteinyl-tRNA synthetase, EC 6.1.1.16, 6.1.1.15
   ATP + L-Cysteine + TRNA(Cys) => AMP + L-Cysteinyl-tRNA(Cys) + Diphosphate  (cytosol)
   Genes: cysS [ECNA114_1434]
   KEGG R03650; MetaNetX MNXR97018

6. Glutaminyl-tRNA synthetase, EC 6.1.1.18
   ATP + L-Glutamine + TRNA(Gln) => AMP + L-Glutaminyl-tRNA(Gln) + Diphosphate  (cytosol)
   Genes: glnS [ECNA114_0619]
   KEGG R03652; MetaNetX MNXR100257

7. Glycyl-tRNA synthetase, EC 6.1.1.14
   ATP + Glycine + TRNA(Gly) => AMP + Glycyl-tRNA(Gly) + Diphosphate  (cytosol)
   Genes: glyS [ECNA114_3710] and glyQ [ECNA114_3711]
   KEGG R03654; MetaNetX MNXR100365

8. Histidyl-tRNA synthetase, EC 6.1.1.21
   ATP + L-Histidine + TRNA(His) => AMP + L-Histidyl-tRNA(His) + Diphosphate  (cytosol)
   Genes: hisS [ECNA114_2592]
   KEGG R03655; MetaNetX MNXR100643

9. Isoleucyl-tRNA synthetase, EC 6.1.1.5
   ATP + L-Isoleucine + TRNA(Ile) => AMP + L-Isoleucyl-tRNA(Ile) + Diphosphate  (cytosol)
   Genes: ECNA114_0010
   KEGG R03656; MetaNetX MNXR100820

10. Lysyl-tRNA synthetase, EC 6.1.1.6
   ATP + L-Lysine + TRNA(Lys) => AMP + L-Lysine-tRNA (Lys) + Diphosphate  (cytosol)
   Genes: lysS1 [ECNA114_2931]
   KEGG R03658; MetaNetX MNXR101264

11. Methionyl-tRNA synthetase, EC 6.1.1.10
   ATP + L-Methionine + TRNA(Met) => AMP + L-Methionyl-tRNA (Met) + Diphosphate  (cytosol)
   Genes: metG [ECNA114_2202]
   KEGG R03659; MetaNetX MNXR101488

12. Methionyl-tRNA formyltransferase, EC 2.1.2.9
   10-Formyltetrahydrofolate + L-Methionyl-tRNA (Met) => N-Formylmethionyl-tRNA + H+ + 5,6,7,8-Tetrahydrofolate  (cytosol)
   Genes: fmt [ECNA114_3362]
   KEGG R03940; MetaNetX MNXR99604

13. Leucyl-tRNA synthetase, EC 6.1.1.4
   ATP + L-Leucine + TRNA(Leu) => AMP + L-Leucyl-tRNA(Leu) + Diphosphate  (cytosol)
   Genes: leuS [ECNA114_0582]
   KEGG R03657; MetaNetX MNXR101053

14. Prolyl-tRNA synthetase, EC 6.1.1.15
   ATP + L-Proline + TRNA(Pro) => AMP + Diphosphate + L-Prolyl-tRNA(Pro)  (cytosol)
   Genes: ECNA114_0185
   KEGG R03661; MetaNetX MNXR103208

15. Seryl-tRNA synthetase, EC 6.1.1.11
   ATP + L-Serine + TRNA(Ser) => AMP + Diphosphate + L-Seryl-tRNA(Ser)  (cytosol)
   Genes: serS [ECNA114_0844]
   KEGG R03662; MetaNetX MNXR104350

16. Seryl-tRNA synthetase (selenocystein), EC 6.1.1.11
   ATP + L-Serine + TRNA(SeCys) => AMP + Diphosphate + L-Seryl-tRNA(Sec)  (cytosol)
   Genes: serS [ECNA114_0844]
   MetaNetX MNXR104309

17. Selenocysteine synthase, EC 2.9.1.1
   Selenophosphate + L-Seryl-tRNA(Sec) => H+ + Phosphate + L-Selenocysteinyl-tRNA(Sec)  (cytosol)
   Genes: selA [ECNA114_3744]
   KEGG R08219; MetaNetX MNXR104314

18. Threonyl-tRNA synthetase, EC 6.1.1.3
   ATP + L-Threonine + TRNA(Thr) => AMP + Diphosphate + L-Threonyl-tRNA(Thr)  (cytosol)
   Genes: thrS [ECNA114_1766]
   KEGG R03663; MetaNetX MNXR104848

19. Tryptophanyl-tRNA synthetase, EC 6.1.1.2
   ATP + TRNA(Trp) + L-Tryptophan => AMP + Diphosphate + L-Tryptophanyl-tRNA(Trp)  (cytosol)
   Genes: trpS [ECNA114_3481]
   KEGG R03664; MetaNetX MNXR104948

20. Phenylalanyl-tRNA synthetase, EC 6.1.1.20
   ATP + L-Phenylalanine + TRNA(Phe) => AMP + L-Phenylalanyl-tRNA(Phe) + Diphosphate  (cytosol)
   Genes: pheT [ECNA114_1761] and pheS [ECNA114_1762]
   KEGG R03660; MetaNetX MNXR102634

21. Tyrosyl-tRNA synthetase, EC 6.1.1.1
   ATP + TRNA(Tyr) + L-Tyrosine => AMP + Diphosphate + L-Tyrosyl-tRNA(Tyr)  (cytosol)
   Genes: ECNA114_1685
   KEGG R02918; MetaNetX MNXR105001

22. Valyl-tRNA synthetase, EC 6.1.1.9
   ATP + TRNA(Val) + L-Valine => AMP + Diphosphate + L-Valyl-tRNA(Val)  (cytosol)
   Genes: valS [ECNA114_4481]
   KEGG R03665; MetaNetX MNXR105186

Genes: alaS, argS, asnS, aspS, cysS, fmt, glnS, glyS, glyQ, hisS, ECNA114_0010, lysS1, metG, leuS, ECNA114_0185, selA, serS, thrS, trpS, pheT, pheS, ECNA114_1685, valS

Subsystem: tRNA charging